SynGO synapse annotation of Septin9
Organism: Rattus norvegicus
Type: Gene Ontology causal activity model
Rationale: Figure 1, 2: reverse-IP in rat brain showed SEPT9 (SEPTIN9) interacts with KIF17. Figure 2, 3: fluorescence microscopy images of a rat hippocampal neuron showed these proteins partially colocalize. Figure 4: SEPT9 interferes with the binding of mLin-10 (aka. Mint1, gene APBA1) to the C-terminal tail of KIF17. Figure 5: SEPT9 down-regulates the transport of NR2B cargo without interfering with the motility of KIF17. Authors summarized: "The inhibition of KIF17-mLin10 binding by SEPT9, which interacts preferentially with the cargo-binding conformation of KIF17, and the partial colocalization of SEPT9 with KIF17 suggest that SEPT9 triggers the release of cargo by binding KIF17 selectively and/or transiently. Thus SEPT9 may provide a new mechanism for the unloading of KIF17 cargo under the control of spatial and temporal cues. Given that septins localize to dendritic branch points and at the base of protrusive structures, including dendritic spines, axonal filopodia, and primary cilia (Tada et al., 2007; Xie et al., 2007; Hu et al., 2010, 2012), septins could mediate the release of cargo at these intracellular sites and compartments.". Experimental description: Only rats have been used, but the species of the overexpressed mCherry and GFP constructs is not described. antibody: rabbit anti-SEPT9 (Proteintech)

Annotated activities:
1. activity of Septin9 [PMID 26823018]
   part of: anterograde dendritic transport of neurotransmitter receptor complex (occurs in hippocampal formation) [PMID 26823018]

Gene products: Septin9